Type: complex
Organism: Homo sapiens

Targets:
[this complex] up-regulates the quantity of succinate(2-) (small molecule) by chemical modification. PMID 27487822
[this complex] down-regulates the quantity of succinyl-CoA(5-) (small molecule) by chemical modification. PMID 27487822

Regulator: Succinyl-CoA GTP variant
Identifier: SIGNOR-C399
Members: SUCLG1, SUCLG2